ERG10 (SGD:S000005949)
GO-CAM causal activity model. Organism: Saccharomyces cerevisiae S288C.

Annotated activities:
- ERG10 has acetyl-CoA C-acetyltransferase activity [PMID 7989303]
- ERG10 acts in ergosterol biosynthetic process [PMID 200835]
Other statements:
- ERG10 (located in cytoplasm) [PMID 5571830]
- ERG10 (located in nucleus) [PMID 14562095]